Dad1, defender against cell death 1 (Mus musculus)
==================================================

Lipid-related gene in the LIPID MAPS Proteome Database (LMP003140). Gene ID 13135. UniProt P61804.

Synonyms: AI323713
Alternate names: dolichyl-diphosphooligosaccharide--protein glycosyltransferase subunit DAD1; DAD-1; oligosaccharyl transferase subunit DAD1
Map Location: 14 C2 14 27.7 cM
EC Number: 2.4.99.18
Catalytic Activity: Dolichyl diphosphooligosaccharide + [protein]- L-asparagine = dolichyl diphosphate + a glycoprotein with the oligosaccharide chain attached by N-beta-D-glycosyl linkage to a protein L-asparagine.
Function: Essential subunit of the N-oligosaccharyl transferase (OST) complex which catalyzes the transfer of a high mannose oligosaccharide from a lipid-linked oligosaccharide donor to an asparagine residue within an Asn-X-Ser/Thr consensus motif in nascent polypeptide chains. N-glycosylation occurs cotranslationally and the complex associates with the Sec61 complex at the channel-forming translocon complex that mediates protein translocation across the endoplasmic reticulum (ER) (By similarity). Loss of the DAD1 protein triggers apoptosis. {ECO:0000250}.
Pathway: Protein modification; protein glycosylation.
Similarity: Belongs to the DAD/OST2 family. {ECO:0000305}.
Subcellular Location: Endoplasmic reticulum membrane {ECO:0000250}; Multi-pass membrane protein {ECO:0000250}.
Subunit: Component of the oligosaccharyltransferase (OST) complex. OST seems to exist in different forms which contain at least RPN1, RPN2, OST48, DAD1, OSTC, KRTCAP2 and either STT3A or STT3B. OST can form stable complexes with the Sec61 complex or with both the Sec61 and TRAP complexes (By similarity). {ECO:0000250}.
KEGG pathways: N-Glycan biosynthesis; Protein processing in endoplasmic reticulum
GO function: dolichyl-diphosphooligosaccharide-protein glycotransferase activity (IEA)
GO process: apoptotic process (IEA); blastocyst development (IMP); negative regulation of apoptotic process (IMP); protein glycosylation (ISS); response to drug (IEA); response to nutrient (IEA)
GO component: extracellular vesicular exosome (IEA); integral component of membrane (IEA); oligosaccharyltransferase complex (ISS)
Domains: DAD/Ost2